Possible Homo sapiens genes, matched automatically to the figure's text: ATF3, ATF2, ELK1, SPRR1A, KIF6

Caption: JNK pathways controlling contradictory responses in neurons. Depending on the context, axonal injury can result in neuronal cell death (A), axonal degeneration (B) and/or regeneration (C), and JNK is required for triggering each of these different responses. Abbreviations: JNK, c-Jun amino-terminal kinase; MKK4/7, mitogen-activated protein kinase kinase 4/7; DLK, dual leucine zipper kinase; JIP, JNK-interacting protein; ROS, reactive oxygen species; Bcl, B-cell lymphoma; ATF, activating transcription factor; MAP1B, microtubule associated protein 1B; DR6, death receptor 6; STAT, signal transducer and activator of transcription; Sprr, small proline rich proteins; Klf, Kruppel-like transcription factor.
Paper: JNK Signaling Pathway Involvement in Spinal Cord Neuron Development and Death. Roberta Schellino, et al. Cells. 2019 Dec;8(12):1576. PMC6953032, F3
Pathway figure: JNK pathways controlling contradictory responses in neurons
